Curated chemical-gene interactions, Comparative Toxicogenomics Database
Organism: Homo sapiens

Interactions in context:
- the compound binds to and affects the folding of and results in increased activity of ALB protein (PMID 40759372)

Compound: sulcotrione (MeSH C079906)
